MNXR201091: reaction in the MetaNetX namespace

Reaction: UDP (MNXM1102128) + 3-O-{(1->[3)-alpha-D-Xyl-(1->3)-beta-D-GlcA-(1->](n+1)-4)-beta-D-Xyl-(1->4)-Rib-ol-P-Rib-ol-P-3-beta-D-GalNAc-(1->3)-beta-D-GlcNAc-(1->4)-O-6-P-alpha-D-Man}-L-Thr-[protein] (MNXM1560842) = UDP-alpha-D-xylose (MNXM1363954) + 3-O-{beta-D-GlcA-(1->[3)-alpha-D-Xyl-(1->3)-beta-D-GlcA-(1->](n)-4)-beta-D-Xyl-(1->4)-Rib-ol-P-Rib-ol-P-3-beta-D-GalNAc-(1->3)-beta-D-GlcNAc-(1->4)-O-6-P-alpha-D-Man}-L-Thr-[protein] (MNXM1560843)
Not balanced or not checked.

The same reaction in each source database:
- Rhea 68368: 3-O-{beta-D-GlcA-(1->[3)-alpha-D-Xyl-(1->3)-beta-D-GlcA-(1->](n)-4)-beta-D-Xyl-(1->4)-Rib-ol-P-Rib-ol-P-3-beta-D-GalNAc-(1->3)-beta-D-GlcNAc-(1->4)-O-6-P-alpha-D-Man}-L-Thr-[protein] + UDP-alpha-D-xylose = 3-O-{(1->[3)-alpha-D-Xyl-(1->3)-beta-D-GlcA-(1->](n+1)-4)-beta-D-Xyl-(1->4)-Rib-ol-P-Rib-ol-P-3-beta-D-GalNAc-(1->3)-beta-D-GlcNAc-(1->4)-O-6-P-alpha-D-Man}-L-Thr-[protein] + UDP + H(+)
